Pathway figure: Systematic summary of survival and death signalling during the life of hair follicle stem cells
Paper: A systematic summary of survival and death signalling during the life of hair follicle stem cells. Xi-Min Hu, et al. Stem Cell Res Ther. 2021;12:453. PMC8359037, F3
Text mining of the figure suggests these Homo sapiens genes: SHH, SMO, SUFU

Caption: The Shh signalling pathway in HFSCs. a In the absence of Shh, the complex consisting of Gli and Sufu cannot form, preventing the transcription of the target genes. b In the Shh pathway, Shh induces the release of Smo inhibition. Then, Smo can translocate into the membrane and initiate the activation and translocation of Gli into the nucleus, allowing the transcription of target genes (e.g., Ptch and Gli1), creating a feedback loop in this pathway. When the Shh ligand does not bind to its receptor, PTCH, this cascade is aborted, and Gli is sequestered in the cytoplasm via the interaction with suppressor of fused homologue (Sufu, one of the crucial inhibitors of Shh signalling). The T-shaped lines indicate inhibitory interactions involved in this pathway, and the solid arrows indicate activating interactions
